Pathway figure: Models for HJV cleavage by furin-like activity and matriptase-2
Paper: Control of Systemic Iron Homeostasis by the Hemojuvelin-Hepcidin Axis. An-Sheng Zhang. Adv Nutr. 2010 Nov;1(1):38-45. PMC3042782, Figure 2
Candidate Homo sapiens genes, from OCR of the figure and alias matching: FURIN, BMP6, HJV

Caption: Models for HJV cleavage by furin-like activity and matriptase-2. (A) HJV cleavage by furin-like activity. Newly synthesized nascent HJV in ER traffics to the plasma membrane (PM), avoiding processing in the TGN compartment. Upon reaching the plasma membrane, HJV interacts with neogenin, which triggers a retrograde trafficking into the TGN and the subsequent cleavage by furin-like activity. The cleaved HJV is rapidly released into circulation. This process is inhibited by either non-Tf-bound iron (Iron) or iron-saturated Tf (2Fe-Tf). The released sHJV is able to bind BMP6 and other BMP ligands. This pathway is predicted to exist predominantly in skeletal muscle. (B) HJV cleavage by matriptase-2 (MT-2). HJV follows the same biosynthetic pathway as for furin cleavage. Upon reaching the plasma membrane, HJV binds MT-2, which cleaves HJV into fragments and releases it into circulation. In contrast to furin cleavage, MT-2–cleaved HJV fragments do not bind BMP6. The outcome of MT-2 cleavage is to decrease membrane HJV. This pathway exists only in the liver. FNIII 5, fibronectin III domain 5; FNIII 6, fibronectin domain 6.
